Data on one enzyme class from the literature (BRENDA) (part 11 of 16)
Reaction: myo-inositol hexakisphosphate + H2O = 1D-myo-inositol 1,2,4,5,6-pentakisphosphate + phosphate

Johnson, S.; Yang, M.; Murthy, P. Heterologous expression and functional characterization of a plant alkaline phytase in Pichia pastoris (2010), Protein Expr. Purif., 74, 196-203.
Organisms: Lilium longiflorum
Natural substrates and products: phytate + H2O -> ?
Substrates and products: 4-nitrophenyl phosphate + H2O -> 4-nitrophenol + phosphate; the substrate specificity of LlALP from lily pollen is unique among phytases, it differs from that of acid phytases, which show broad substrate specificity, and from other alkaline phytases, which exhibit narrow substrate specificity including lack of activity against 4-nitrophenyl phosphate. LlALP from lily pollen hydrolyzes phytate and pNPP; the substrate specificity of LlALP from lily pollen is unique among phytases, it differs from that of acid phytases, which show broad substrate specificity, and from other alkaline phytases, which exhibit narrow substrate specificity including lack of activity against 4-nitrophenyl phosphate. LlALP from lily pollen hydrolyzes phytate and pNPP. The recombinant LlALP2 expressed in Pichia pastoris hydrolyzes phytate and 4-nitrophenyl phosphate and exhibits no activity towards ATP. Activity against 4-nitrophenyl phosphate is nearly 2.5fold higher than against phytate, similar to what is observed with the native enzyme
Metals and ions: Ca2+ (activates the recombinant isozyme LlALP2 4fold at 1 mM)
Inhibitors (-): EDTA
Function: the enzyme is a histidine phosphatase, it contains the signature heptapeptide of histidine phosphatases, -RHGXRXP- , near the N-terminus. Isozymes LlALP1 and LlALP2 possess unique catalytic properties. Substrate specificity and temperature dependence of catalysis of the recombinant isoyzme LlALP2 as well as the effect of pH, inhibitors, calcium ions, and EDTA are very similar to that of the wild-type enzyme from lily pollen; the enzyme is a histidine phosphatase, it contains the signature heptapeptide of histidine phosphatases, -RHGXRXP-, near the N-terminus. Isozymes LlALP1 and LlALP2 possess unique catalytic properties. Substrate specificity and temperature dependence of catalysis of the recombinant isoyzme LlALP2 as well as the effect of pH, inhibitors, calcium ions, and EDTA are very similar to that of the wild-type enzyme from lily pollen
Source tissue: pollen
Subunits: homodimer (2 * 53800, about, isozyme LlALP1, sequence calculation); homodimer (2 * 56200, about, isozyme LlALP2, sequence calculation)
Molecular weight: 53800 Da (2 * 53800, about, isozyme LlALP1, sequence calculation); 56200 Da (2 * 56200, about, isozyme LlALP2, sequence calculation)
pH optimum: 8 (recombinant isozyme LlALP2)
pH range: 6-9 (activity range of recombinant isozyme LlALP2. Maximum activity at pH 8.0, 10% of maximal activity at pH 6.0, 60% of maximal activity at pH 9. The pH activity profile is similar to that of wild-type alkaline phytase isolated from lily pollen)
Temperature optimum: 55 °C (recombinant isozyme LlALP2)
Temperature range: 30-70 °C (activity range of recombinant isozyme LlALP2, sharp decrease in activity at temperatures above 55°C, consistent with the observations with the native LlALP)
Cloning: gene LlAlp2, functional heterologous expression of isozyme LlALP2-Ala, with the c-myc and (His)6 tags at the C-terminus, from lily pollen in Pichia pastoris strains X-33 and KM71H, optimization of expression by varying the cDNA coding for LlALP2, host strain and growth conditions, overview
Purification: recombinant isozyme LlALP2-Ala, with the c-myc and (His)6 tags at the C-terminus, from Pichia pastoris strains X-33 and KM71H by cobalt, not nickel, affinity chromatography
Application: nutrition (isozymes LlALP1 and LlALP2 have the potential to be useful as feed and food supplements)

Giaveno, C.; Celi, L.; Richardson, A.; Simpson, R.; Barberis, E. Interaction of phytases with minerals and availability of substrate affect the hydrolysis of inositol phosphates (2010), Soil Biol. Biochem., 42, 491-498.
Organisms: Aspergillus niger
Natural substrates and products: myo-inositol-1,2,3,4,5,6-hexakisphosphate + H2O -> ? + phosphate (cleavage initiation in the dephosphorylation of myo-inositol hexakisphosphate at C3)
Inhibitors (-): goethite (loss of activity upon sorption on, overview); haematite (loss of activity upon sorption on, overview); kaolinite (loss of activity upon sorption on, overview); montmorillonite (loss of activity upon sorption on, overview)
Function: the enzyme adsorbs to and interacts with pure minerals and oxisol clays also releasing orthophosphate from InsP6-saturated minerals, overview
Source tissue: commercial preparation
pH optimum: 5.5 (assay at)
pI: 5

Tian, Y.; Peng, R.; Xu, J.; Zhao, W.; Gao, F.; Fu, X.; Xiong, A.; Yao, Q. Mutations in two amino acids in phyI1s from Aspergillus niger 113 improve its phytase activity (2010), World J. Microbiol. Biotechnol., 26, 903-907.
Organisms: Aspergillus niger, Aspergillus niger 113
Natural substrates and products: myo-inositol-1,2,3,4,5,6-hexakisphosphate + H2O -> ? + phosphate [Aspergillus niger, Aspergillus niger 113]
KM: 1.98 mM for myo-inositol-1,2,3,4,5,6-hexakisphosphate (purified recombinant His-tagged mutant E121F, pH 5.0, 37°C) [Aspergillus niger]; 3.024 mM for myo-inositol-1,2,3,4,5,6-hexakisphosphate (purified recombinant His-tagged mutant K41E, pH 5.0, 37°C) [Aspergillus niger]; 8.442 mM for myo-inositol-1,2,3,4,5,6-hexakisphosphate (purified recombinant His-tagged wild-type enzyme, pH 5.0, 37°C) [Aspergillus niger]
kcat: 59.83 s-1 for myo-inositol-1,2,3,4,5,6-hexakisphosphate (purified recombinant His-tagged mutant E121F, pH 5.0, 37°C) [Aspergillus niger]; 83.67 s-1 for myo-inositol-1,2,3,4,5,6-hexakisphosphate (purified recombinant His-tagged mutant K41E, pH 5.0, 37°C) [Aspergillus niger]; 161 s-1 for myo-inositol-1,2,3,4,5,6-hexakisphosphate (purified recombinant His-tagged wild-type enzyme, pH 5.0, 37°C) [Aspergillus niger]
kcat/KM: 19.17 mM-1 s-1 for myo-inositol-1,2,3,4,5,6-hexakisphosphate (purified recombinant His-tagged wild-type enzyme, pH 5.0, 37°C) [Aspergillus niger]; 27.83 mM-1 s-1 for myo-inositol-1,2,3,4,5,6-hexakisphosphate (purified recombinant His-tagged mutant K41E, pH 5.0, 37°C) [Aspergillus niger]; 30.5 mM-1 s-1 for myo-inositol-1,2,3,4,5,6-hexakisphosphate (purified recombinant His-tagged mutant E121F, pH 5.0, 37°C) [Aspergillus niger]
Specific activity: 8.82 µmol/min/mg (purified recombinant His-tagged wild-type enzyme, pH 5.0, 37°C) [Aspergillus niger]; 22.1 µmol/min/mg (purified recombinant His-tagged mutant K41E, pH 5.0, 37°C) [Aspergillus niger]; 27.28 µmol/min/mg (purified recombinant His-tagged mutant E121F, pH 5.0, 37°C) [Aspergillus niger]
Variants: E121F (random mutagenesis, the mutant shows 3.1fold increased activity and 3.24fold reduced affinity for sodium phytate compared to the wild-type enzyme) [Aspergillus niger]; K41E (random mutagenesis, the mutant shows 2.5fold increased activity and 1.78fold reduced affinity for sodium phytate compared to the wild-type enzyme) [Aspergillus niger]
Subunits: structural model of the wild type and mutant enzymes, overview [Aspergillus niger]
pH optimum: 2 (optimum 1) [Aspergillus niger]; 5 (optimum 2) [Aspergillus niger]
Temperature optimum: 60 °C [Aspergillus niger]
Cloning: gene phyI1s, DNA and amino acid sequence determination and analysis, expression of N-terminally His6-tagged wild-type and mutant enzymes [Aspergillus niger]
Purification: recombinant N-terminally His6-tagged wild-type and mutant enzymes by nickel affinity chromatography [Aspergillus niger]
Application: analysis (gain of function mutants of the enzyme can be instrumental for the structure-function study of the enzyme and for industrial application) [Aspergillus niger]

Wang, Q.; Fu, S.; Sun, J.; Weng, X. Characterization of a thermostable alkaline phytase from Bacillus licheniformis ZJ-6 in Pichia pastoris (2011), World J. Microbiol. Biotechnol., 27, 1247-1253.
Organisms: Bacillus licheniformis, Bacillus licheniformis ZJ-6
Metals and ions: Ca2+ (stabilizes at 1 mM, activates 20% at 1 mM, 12% at 5 mM) [Bacillus licheniformis]
Inhibitors (-): Ba2+ (25% inhibition at 1 mM, 44% inhibition at 5 mM) [Bacillus licheniformis]; Cd2+ (92% inhibition at 1 mM, 98% inhibition at 5 mM) [Bacillus licheniformis]; Cu2+ (32% inhibition at 1 mM, 49% inhibition at 5 mM) [Bacillus licheniformis]; DTT (6% inhibition at 5 mM) [Bacillus licheniformis]; EDTA (94% inhibition at 1 mM, 100% inhibition at 5 mM) [Bacillus licheniformis]; Li+ (10% inhibition at 1 mM, 13% inhibition at 5 mM) [Bacillus licheniformis]; Mg2+ (18% inhibition at 1 mM, 27% inhibition at 5 mM) [Bacillus licheniformis]; Mn2+ (49% inhibition at 1 mM, 67% inhibition at 5 mM) [Bacillus licheniformis]; PMSF (8% inhibition at 1 mM, 10% inhibition at 5 mM) [Bacillus licheniformis]; Zn2+ (32% inhibition at 1 mM, 40% inhibition at 5 mM) [Bacillus licheniformis]
Specific activity: 28.7 µmol/min/mg (purifed recombinant enzyme, pH 7.5, 60°C) [Bacillus licheniformis]
pH optimum: 7.5 (recombinant PhyCm) [Bacillus licheniformis]
Temperature optimum: 60 °C (recombinant PhyCm) [Bacillus licheniformis]
pH stability: supplemental Ca2+ upgrades both the thermostability and pH stability of recombinant PhyCm [Bacillus licheniformis]; 2-9 (37°C, 1 h, over 80% activity remaining of the purified recombinant PhyCm within the range of pH 5.0-9.0, profile, overveiw) [Bacillus licheniformis]
Thermal stability: supplemental Ca2+ upgrades both the thermostability and pH stability of recombinant PhyCm [Bacillus licheniformis]
Stability: supplemental Ca2+ upgrades both the thermostability and pH stability of recombinant PhyCm, overview [Bacillus licheniformis]
Cloning: gene phyC, phylogenetic tree, expression in Pichia pastoris strain GS115 under the control of AOX1 promoter. The recombinant PhyCm, driven by the Saccharomyces cerevisiae alpha-mating factor, is secreted into culture medium [Bacillus licheniformis]
Purification: recombinant enzyme 3.3fold from culture supernatant of Pichia pastoris strain GS115 by ammonium sulfate fractionation and gel filtration [Bacillus licheniformis]

Spier, M.; Fendrich, R.; Almeida, P.; Noseda, M.; Greiner, R.; Konietzny, U.; Woiciechowski, A.; Soccol, V.; Soccol, C. Phytase produced on citric byproducts: purification and characterization (2011), World J. Microbiol. Biotechnol., 27, 267-274.
Organisms: Aspergillus niger, Aspergillus niger FS3
Natural substrates and products: myo-inositol-1,2,3,4,5,6-hexakisphosphate + H2O -> ? + phosphate [Aspergillus niger]
Substrates and products: 1-naphthyl phosphate + H2O -> 1-naphthol + phosphate [Aspergillus niger, Aspergillus niger FS3]; 4-nitrophenyl phosphate + H2O -> 4-nitrophenol + phosphate [Aspergillus niger, Aspergillus niger FS3]; ADP + H2O -> AMP + phosphate [Aspergillus niger, Aspergillus niger FS3]; ATP + H2O -> ADP + phosphate [Aspergillus niger, Aspergillus niger FS3]; substrate specificity with substrates Na-phytate, i.e. myo-inositol-1,2,3,4,5,6-hexakisphosphate, naphtyl-1 phosphate, 4-nitrophenylphosphate, ATP, and ADP, overview [Aspergillus niger, Aspergillus niger FS3]
KM: typical Michaelis-Menten kinetics [Aspergillus niger]; 0.52 mM for myo-inositol-1,2,3,4,5,6-hexakisphosphate (pH 5.5, 50°C) [Aspergillus niger]; 0.93 mM for 4-nitrophenyl phosphate (pH 5.5, 50°C) [Aspergillus niger]; 1.75 mM for ATP (pH 5.5, 50°C) [Aspergillus niger]; 2.5 mM for ADP (pH 5.5, 50°C) [Aspergillus niger]; 3.8 mM for 1-naphthyl phosphate (pH 5.5, 50°C) [Aspergillus niger]
Specific activity: 86.1 µmol/min/mg (purified native enzyme, pH 5.5, 50°C, substrate phytate) [Aspergillus niger]
Localisation: extracellular [Aspergillus niger]
Source tissue: growth on citric pulp fermentation [Aspergillus niger]
Subunits: x * 108000, SDS-PAGE [Aspergillus niger]
Molecular weight: 108000 Da (x * 108000, SDS-PAGE) [Aspergillus niger]
pH optimum: 5.5 [Aspergillus niger]
Temperature optimum: 60 °C [Aspergillus niger]
Thermal stability: 60 °C (purified enzyme, residual activity of 86.0%, 68.4%, and 48.2% after 10, 20 or 40 min, respectively) [Aspergillus niger]; 70 °C (purified enzyme, 40 min) [Aspergillus niger]; 80 °C (purified enzyme, 30 min, 30.5% activity remaining) [Aspergillus niger]
Storage: 4°C, purified native enzyme, after 30 days, 88.9% activity are remaining, after 60 days the remaining activity is 84.25% of initial activity, and after 180 days 57.5% [Aspergillus niger]
Purification: native enzyme 10.1fold by cationic exchange chromatography, anionic exchange chromatography, and chromatofocusing [Aspergillus niger]

Ma, Z.; Pu, S.; Jiang, J.; Huang, B.; Fan, M.; Li, Z. A novel thermostable phytase from the fungus Aspergillus aculeatus RCEF 4894: gene cloning and expression in Pichia pastoris (2011), World J. Microbiol. Biotechnol., 27, 679-686.
Organisms: Aspergillus aculeatus, Aspergillus aculeatus RCEF 4894
Cloning: gene phyA, DNA and amino acid sequence determination and analysis [Aspergillus aculeatus]

Yao, M.; Lu, W.; Chen, T.; Wang, W.; Fu, Y.; Yang, B.; Liang, A. Effect of metals ions on thermostable alkaline phytase from Bacillus subtilis YCJS isolated from soybean rhizosphere soil (2014), Ann. Microbiol., 64, 1123-1131.
Organisms: Bacillus subtilis
Substrates and products: myo-inositol hexakisphosphate + H2O -> myo-inositol 1,2,4,5,6-pentakisphosphate + phosphate
Metals and ions: Ca2+ (required, assay in presence of 1.5 mM. The removal of Ca2+ causes a change in the CD-spectrum. The addition of Ca2+ to the apoenzyme results in an increase in the mean residue ellipticity, indicating a recovery of beta-sheet elements)
KM: 0.36 mM for myo-inositol hexakisphosphate (pH 7.4, 37°C, presence of Ca2+)
kcat: 25.4 s-1 for myo-inositol hexakisphosphate (pH 7.4, 37°C, presence of Ca2+)
Specific activity: 14 µmol/min/mg (pH 7.4, 37°C, presence of Ca2+)
Subunits: x * 47500, SDS-PAGE
Molecular weight: 47500 Da (x * 47500, SDS-PAGE)
pH optimum: 6
Temperature optimum: 50 °C
Thermal stability: 47.8 °C (melting temperature); 62.4 °C (melting temperature, presence of Ca2+)
Cloning: expression in Escherichia coli
Renaturation: metal-depleted apoenzyme can be restored by Ca2+, Sr2+,Co2+, Ba2+, Cu2+, La3+, Ni+, Tb2+, and Mn2+ to 44.1%, 29.8%, 36.7%, 26.9%, 1.9%, 30.0%, 34.2%, 8.3%, and 34.9% of its reference activity, respectively

Zhang, G.Q.; Wu, Y.Y.; Ng, T.B.; Chen, Q.J.; Wang, H.X. A phytase characterized by relatively high pH tolerance and thermostability from the shiitake mushroom Lentinus edodes (2013), BioMed Res. Int., 2013, 540239.
Organisms: Lentinula edodes
Substrates and products: ADP + H2O -> ? + phosphate (103% of the activity with myo-inositol hexakisphosphate); AMP + H2O -> adenosine + phosphate (143% of the activity with myo-inositol hexakisphosphate); ATP + H2O -> ? + phosphate (208% of the activity with myo-inositol hexakisphosphate); D-fructose 6-phosphate + H2O -> D-fructose + phosphate (158% of the activity with myo-inositol hexakisphosphate); D-glucose 6-phosphate + H2O -> D-glucose + phosphate (128% of the activity with myo-inositol hexakisphosphate); glycerol 2-phosphate + H2O -> glycerol + phosphate (98% of the activity with myo-inositol hexakisphosphate); myo-inositol hexakisphosphate + H2O -> myo-inositol 1,2,4,5,6-pentakisphosphate + phosphate
Metals and ions: Ca2+ (5 mM, 115% of initial activity)
Inhibitors (-): Al3+ (5 mM, 32.5% residual activity); Cu2+ (5 mM, 82.8% residual activity); Mn2+ (5 mM, 69.6% residual activity); Zn2+ (5 mM, 76.5% residual activity)
Source tissue: fruit body
pH optimum: 5
pH range: 3-9 (more than 80% of maximum activity)
Temperature optimum: 37 °C
Temperature range: 70 °C (60% residual activity); 95 °C (40% residual activity)

Salmon, D.N.; Piva, L.C.; Binati, R.L.; Rodrigues, C.; Vandenberghe, L.P.; Soccol, C.R.; Spier, M.R. A bioprocess for the production of phytase from Schizophyllum commune: studies of its optimization, profile of fermentation parameters, characterization and stability (2012), Bioprocess Biosyst. Eng., 35, 1067-1079.
Organisms: Schizophyllum commune, Schizophyllum commune LPB 101
Substrates and products: myo-inositol hexakisphosphate + H2O -> myo-inositol 1,2,4,5,6-pentakisphosphate + phosphate [Schizophyllum commune, Schizophyllum commune LPB 101]
Metals and ions: CaSO4 (1 mM, 343% of initial activity) [Schizophyllum commune]; CuSO4 (1 mM, 274% of initial activity) [Schizophyllum commune]; Fe2(SO4)3 (1 mM, 308% of initial activity) [Schizophyllum commune]; FeSO4 (1 mM, 293% of initial activity) [Schizophyllum commune]; K2SO4 (1 mM, 356% of initial activity) [Schizophyllum commune]; MgSO4 (1 mM, 316% of initial activity) [Schizophyllum commune]; MnSO4 (1 mM, 369% of initial activity) [Schizophyllum commune]; Na2SO4 (1 mM, 295% of initial activity) [Schizophyllum commune]; NiSO4 (1 mM, 285% of initial activity) [Schizophyllum commune]; ZnSO4 (1 mM, 211% of initial activity) [Schizophyllum commune]
Activators (+): acetate (1 mM, 136% of initial activity) [Schizophyllum commune]; citrate (1 mM, 121% of initial activity) [Schizophyllum commune]
KM: 0.16 mM for myo-inositol hexakisphosphate (pH 5.0, 50°C) [Schizophyllum commune]
pH optimum: 5 [Schizophyllum commune]
Temperature optimum: 50 °C [Schizophyllum commune]
Storage: 4°C, best shelf life, maintaining 38% of its initial activity after 112 days [Schizophyllum commune]; stabilization by PEG 3350 results in 109% of phytase activity from the initial crude extract remaining after 90 days [Schizophyllum commune]
Application: synthesis (a maximal level of phytase of 113.7 U/g of dry substrate is obtained in wheat bran based medium containing 5% sucrose, 50% humidity, 7.5% of biomass at 33°C, pH 7.0 during 72 h and a 285% improvement in enzyme titre is achieved) [Schizophyllum commune]

Yao, M.Z.; Wang, X.; Wang, W.; Fu, Y.J.; Liang, A.H. Improving the thermostability of Escherichia coli phytase, appA, by enhancement of glycosylation (2013), Biotechnol. Lett., 35, 1669-1676.
Organisms: Escherichia coli
Substrates and products: myo-inositol hexakisphosphate + H2O -> myo-inositol 1,2,4,5,6-pentakisphosphate + phosphate
KM: 0.43 mM for myo-inositol hexakisphosphate (mutant Q258N/Q349N, pH 4.5, 37°C); 0.48 mM for myo-inositol hexakisphosphate (wild-type, pH 4.5, 37°C); 0.52 mM for myo-inositol hexakisphosphate (mutant Q258N, pH 4.5, 37°C)
kcat: 2660 s-1 for myo-inositol hexakisphosphate (mutant Q258N, pH 4.5, 37°C); 3058 s-1 for myo-inositol hexakisphosphate (mutant Q258N/Q349N, pH 4.5, 37°C); 3397 s-1 for myo-inositol hexakisphosphate (wild-type, pH 4.5, 37°C)
Specific activity: 3137 µmol/min/mg (mutant Q258N/Q349N, pH 4.5, 37°C)
Post-translational modification: glycoprotein (after treatment with EndoH, protein gives one band of 50 kDa in SDS-PAGE)
Variants: Q258N (substitution introduced to enhance the glycosylation activity upon expression in Pichia pastoris); Q258N/Q349N (substitutions introduced to enhance the glycosylation activity upon expression in Pichia pastoris. Mutant displays 40% enhancement in thermostability compared to wild-type)
Subunits: x * 53000, SDS-PAGE, wild-type
Molecular weight: 53000 Da (x * 53000, SDS-PAGE, wild-type)
pH optimum: 4.5 (both wild-typ and mutants Q258N and Q258N/Q349N)
Thermal stability: 67.5 °C (melting temperature, wild-type); 72.2 °C (melting temperature, mutant Q258N/Q349N); 85 °C (10 min, 60% residual activity for mutant Q258N/Q349N, 5 min, 30% residual activiy for wild-type); 100 °C (10 min, 40% residual activity for mutant Q258N/Q349N)
Cloning: expression in Pichia pastoris
Purification: recombinant protein

Yu, P.; Chen, Y. Purification and characterization of a novel neutral and heat-tolerant phytase from a newly isolated strain Bacillus nealsonii ZJ0702 (2013), BMC Biotechnol., 13, 78.
Organisms: Niallia nealsonii, Niallia nealsonii ZJ0702
Substrates and products: high substrate specificity for sodium phytate. No substrates: 4-nitrophenyl phosphate, D-glucose 1-phosphate, ATP, D-fructose-1,6-diphosphate, glycerol 2-phosphate [Niallia nealsonii, Niallia nealsonii ZJ0702]
Inhibitors (-): Ba2+ (1 mM, 48% residual activity) [Niallia nealsonii]; Co2+ (1 mM, 43% residual activity) [Niallia nealsonii]; Cu2+ (1 mM, 63% residual activity) [Niallia nealsonii]; Mn2+ (1 mM, 73% residual activity) [Niallia nealsonii]; Ni2+ (1 mM, 40% residual activity) [Niallia nealsonii]; Zn2+ (1 mM, 52% residual activity) [Niallia nealsonii]
Subunits: x * 43000, SDS-PAGE [Niallia nealsonii]
Molecular weight: 43000 Da (x * 43000, SDS-PAGE) [Niallia nealsonii]
pH optimum: 7.5 [Niallia nealsonii]
pH range: 6-8 [Niallia nealsonii]
Temperature optimum: 55 °C [Niallia nealsonii]
Thermal stability: 55 °C (30 min, stable) [Niallia nealsonii]; 90 °C (10 min, 73% residual activity) [Niallia nealsonii]

Verma, A.; Ram, S.; Dalal, S. Characterization of a phytase (TaPAPhy-a1.1) gene in an Indian wheat cultivar (2014), Cereal Res. Commun., 42, 102-110.
Organisms: Triticum aestivum
Metals and ions: Iron the Fe ion is coordinated by the oxygen atom of Tyr224, N-atom of His 399 and the carboxylate group of Asp 194; Zinc the Zn ion is coordinated by the N-atom of His 360, the N-atom of His 397 and the amide oxygen of Asn 278
Subunits: x * 60530, calculated
Molecular weight: 60530 x * 60530, calculated
pI: calculated 6.7
Crystal structure: molecular modeling of structure
Organism: cv. DBW17

Xu, L.; Zhang, G.; Wang, H.; Ng, T.B. Purification and characterization of phytase with a wide pH adaptation from common edible mushroom Volvariella volvacea (straw mushroom) (2012), Indian J. Biochem. Biophys., 49, 49-54.
Organisms: Volvariella volvacea
Substrates and products: ADP + H2O -> ? + phosphate (130% of the activity with myo-inositol hexakisphosphate); AMP + H2O -> adenosine + phosphate (195% of the activity with myo-inositol hexakisphosphate); ATP + H2O -> ? + phosphate (256% of the activity with myo-inositol hexakisphosphate); D-fructose 6-phosphate + H2O -> D-fructose + phosphate (229% of the activity with myo-inositol hexakisphosphate); D-glucose 6-phosphate + H2O -> D-glucose + phosphate (217% of the activity with myo-inositol hexakisphosphate); glycerol 2-phosphate + H2O -> glycerol + phosphate (141% of the activity with myo-inositol hexakisphosphate); myo-inositol hexakisphosphate + H2O -> myo-inositol 1,2,4,5,6-pentakisphosphate + phosphate
Source tissue: fruit body
Subunits: monomer (1 * 14000, SDS-PAGE)
Molecular weight: 14000 Da (gel filtration)
pH optimum: 5
pH range: 3-9 (more than 70% of maximum activity)
Temperature optimum: 45 °C

Shim, J.H.; Oh, B.C. Characterization and application of calcium-dependent ?-propeller phytase from Bacillus amyloliquefaciens DS11 (2012), J. Agric. Food Chem., 60, 7532-7537.
Organisms: Bacillus sp. (in: Bacteria), Bacillus sp. (in: Bacteria) DS11
Substrates and products: myo-inositol hexakisphosphate + H2O -> myo-inositol 1,2,4,5,6-pentakisphosphate + phosphate [Bacillus sp. (in: Bacteria), Bacillus sp. (in: Bacteria) DS11]
Metals and ions: Ca2+ (enzyme requires excess Ca2+ for its enzymatic activity as the pH decreases) [Bacillus sp. (in: Bacteria)]
Inhibitors (-): Ca2+ [Bacillus sp. (in: Bacteria)]
Ki: 4.5 mM for Ca2+ (wild-type, pH 9.0, temperature not specified in the publication) [Bacillus sp. (in: Bacteria)]; 5.2 mM for Ca2+ (wild-type, pH 8.0, temperature not specified in the publication) [Bacillus sp. (in: Bacteria)]; 7.4 mM for Ca2+ (wild-type, pH 7.0, temperature not specified in the publication) [Bacillus sp. (in: Bacteria)]; 17.6 mM for Ca2+ (wild-type, pH 6.0, temperature not specified in the publication) [Bacillus sp. (in: Bacteria)]; 43.6 mM for Ca2+ (wild-type, pH 5.0, temperature not specified in the publication) [Bacillus sp. (in: Bacteria)]; 738 mM for Ca2+ (wild-type, pH 4.0, temperature not specified in the publication) [Bacillus sp. (in: Bacteria)]
KM: 0.1363 mM for myo-inositol hexakisphosphate (wild-type, pH 9.0, temperature not specified in the publication) [Bacillus sp. (in: Bacteria)]; 0.138 mM for myo-inositol hexakisphosphate (wild-type, pH 7.0, temperature not specified in the publication) [Bacillus sp. (in: Bacteria)]; 0.143 mM for myo-inositol hexakisphosphate (wild-type, pH 8.0, temperature not specified in the publication) [Bacillus sp. (in: Bacteria)]; 0.146 mM for myo-inositol hexakisphosphate (wild-type, pH 6.0, temperature not specified in the publication) [Bacillus sp. (in: Bacteria)]; 0.151 mM for myo-inositol hexakisphosphate (wild-type, pH 5.0, temperature not specified in the publication) [Bacillus sp. (in: Bacteria)]; 0.156 mM for myo-inositol hexakisphosphate (mutant D308E, pH 7.0, temperature not specified in the publication) [Bacillus sp. (in: Bacteria)]; 0.159 mM for myo-inositol hexakisphosphate (wild-type, pH 4.0, temperature not specified in the publication) [Bacillus sp. (in: Bacteria)]; 0.167 mM for myo-inositol hexakisphosphate (mutant D308A, pH 7.0, temperature not specified in the publication) [Bacillus sp. (in: Bacteria)]; 0.189 mM for myo-inositol hexakisphosphate (mutant D56E, pH 7.0, temperature not specified in the publication) [Bacillus sp. (in: Bacteria)]; 0.218 mM for myo-inositol hexakisphosphate (mutant D56L, pH 7.0, temperature not specified in the publication) [Bacillus sp. (in: Bacteria)]; 0.248 mM for myo-inositol hexakisphosphate (mutant D56A, pH 7.0, temperature not specified in the publication) [Bacillus sp. (in: Bacteria)]
kcat: 0.07 s-1 for myo-inositol hexakisphosphate (mutant D56A, pH 7.0, temperature not specified in the publication) [Bacillus sp. (in: Bacteria)]; 0.1 s-1 for myo-inositol hexakisphosphate (mutant D56L, pH 7.0, temperature not specified in the publication) [Bacillus sp. (in: Bacteria)]; 3.34 s-1 for myo-inositol hexakisphosphate (mutant D56E, pH 7.0, temperature not specified in the publication) [Bacillus sp. (in: Bacteria)]; 8.33 s-1 for myo-inositol hexakisphosphate (mutant D308A, pH 7.0, temperature not specified in the publication) [Bacillus sp. (in: Bacteria)]; 15.55 s-1 for myo-inositol hexakisphosphate (mutant D308E, pH 7.0, temperature not specified in the publication) [Bacillus sp. (in: Bacteria)]; 16.55 s-1 for myo-inositol hexakisphosphate (wild-type, pH 7.0, temperature not specified in the publication) [Bacillus sp. (in: Bacteria)]
kcat/KM: 0.27 mM-1 s-1 for myo-inositol hexakisphosphate (mutant D56A, pH 7.0, temperature not specified in the publication) [Bacillus sp. (in: Bacteria)]; 0.44 mM-1 s-1 for myo-inositol hexakisphosphate (mutant D56E, pH 7.0, temperature not specified in the publication) [Bacillus sp. (in: Bacteria)]; 17.67 mM-1 s-1 for myo-inositol hexakisphosphate (mutant D56L, pH 7.0, temperature not specified in the publication) [Bacillus sp. (in: Bacteria)]; 49.9 mM-1 s-1 for myo-inositol hexakisphosphate (mutant D308A, pH 7.0, temperature not specified in the publication) [Bacillus sp. (in: Bacteria)]; 99.7 mM-1 s-1 for myo-inositol hexakisphosphate (mutant D308E, pH 7.0, temperature not specified in the publication) [Bacillus sp. (in: Bacteria)]; 119.9 mM-1 s-1 for myo-inositol hexakisphosphate (wild-type, pH 7.0, temperature not specified in the publication) [Bacillus sp. (in: Bacteria)]
Variants: D308A (50% of wild-type activity, significant decrease in melting temperature and optimum temperature) [Bacillus sp. (in: Bacteria)]; D308E (94% of wild-type activity, significant decrease in melting temperature and optimum temperature) [Bacillus sp. (in: Bacteria)]; D56A (0.4% of wild-type activity, significant decrease in melting temperature and optimum temperature) [Bacillus sp. (in: Bacteria)]; D56E (20% of wild-type activity, significant decrease in melting temperature and optimum temperature) [Bacillus sp. (in: Bacteria)]; D56L (0.6% of wild-type activity, significant decrease in melting temperature and optimum temperature) [Bacillus sp. (in: Bacteria)]
Temperature optimum: 50 °C (mutants D56L, D308A) [Bacillus sp. (in: Bacteria)]; 55 °C (mutant D308E) [Bacillus sp. (in: Bacteria)]; 60 °C (mutant D56E) [Bacillus sp. (in: Bacteria)]; 80 °C (wild-type) [Bacillus sp. (in: Bacteria)]
Thermal stability: 48.6 °C (mutant D308A, melting temperature, presence of 5 mM Ca2+) [Bacillus sp. (in: Bacteria)]; 48.8 °C (wild-type, melting temperature, presence of EDTA, mutant D56A, melting temperature, presence of 5 mM Ca2+) [Bacillus sp. (in: Bacteria)]; 49.6 °C (mutant D56L, melting temperature, presence of 5 mM Ca2+) [Bacillus sp. (in: Bacteria)]; 54.8 °C (mutant D308E, melting temperature, presence of 5 mM Ca2+) [Bacillus sp. (in: Bacteria)]; 55.5 °C (mutant D56E, melting temperature, presence of 5 mM Ca2+) [Bacillus sp. (in: Bacteria)]; 80 °C (wild-type, melting temperature, presence of 5 mM Ca2+) [Bacillus sp. (in: Bacteria)]
Renaturation: enzyme can restore its enzymatic activity in the presence of 5 mM Ca2+ to 87% of its original activity after heating to 100°C and subsequent cooling [Bacillus sp. (in: Bacteria)]

Chen, R.; Zhang, C.; Yao, B.; Xue, G.; Yang, W.; Zhou, X.; Zhang, J.; Sun, C.; Chen, P.; Fan, Y. Corn seeds as bioreactors for the production of phytase in the feed industry (2013), J. Biotechnol., 165, 120-126.
Organisms: Aspergillus niger
Application: agriculture (seed-specific overexpression of Aspergillus niger phytase in corn leads to transgenic corn with bioavailable phosphate. Maximal phytase activity of 125 FTU/g kernels can be obtained, 1000fold above that of the wild type, with 1000 g of kernels containing up to 67 times the feed industry requirement. An animal feeding trial demonstrated that the recombinant enzyme has similar nutritional effects on broiler chickens to a commercially available phytase product in terms of reducing inorganic phosphorus addition to feed and phosphate excretion in animal manure); nutrition (seed-specific overexpression of Aspergillus niger phytase in corn leads to transgenic corn with bioavailable phosphate. Maximal phytase activity of 125 FTU/g kernels can be obtained, 1000fold above that of the wild type, with 1000 g of kernels containing up to 67 times the feed industry requirement. An animal feeding trial demonstrated that the recombinant enzyme has similar nutritional effects on broiler chickens to a commercially available phytase product in terms of reducing inorganic phosphorus addition to feed and phosphate excretion in animal manure)

Nam, S.J.; Kim, Y.O.; Ko, T.K.; Kang, J.K.; Chun, K.H.; Auh, J.H.; Lee, C.S.; Lee, I.K.; Park, S.; Oh, B.C. Molecular and biochemical characteristics of beta-propeller phytase from marine Pseudomonas sp. BS10-3 and its potential application for animal feed additives (2014), J. Microbiol. Biotechnol., 24, 1413-1420.
Organisms: Pseudomonas sp., Pseudomonas sp. BS10-3
Substrates and products: myo-inositol hexakisphosphate + 3 H2O -> myo-inositol 2,4,6-trisphosphate + 3 phosphate (enzyme efficiently hydrolyzes Ca2+-phytate salts and yields myo-inositol 2,4,6-trisphosphate and three phosphate groups as final products) [Pseudomonas sp., Pseudomonas sp. BS10-3]; rice bran + H2O -> ? + phosphate (natural phytate source) [Pseudomonas sp., Pseudomonas sp. BS10-3]
Metals and ions: Ca2+ (required for activity. Activation of the enzyme involves a minimum of four Ca2+-binding sites and enzyme activation is mediated by cooperative interactions between Ca2+ and the enzyme or phytate. The apparent Km increases as the Ca2+ concentration is increased, and the apparent Vmax also increases) [Pseudomonas sp.]; Fe2+ (may partly substitute for Ca2+ in activation) [Pseudomonas sp.]
Subunits: x * 68852, calculated [Pseudomonas sp.]
Molecular weight: 68852 Da (x * 68852, calculated) [Pseudomonas sp.]
pH optimum: 6 [Pseudomonas sp.]
Temperature optimum: 50 °C [Pseudomonas sp.]
Thermal stability: 55 °C (presence of 1 mM Ca2+, stable up to 55°C) [Pseudomonas sp.]; 60 °C (rapid decrease in stability above) [Pseudomonas sp.]; 70 °C (30 min, 20% residual activity) [Pseudomonas sp.]

Enzyme: EC 3.1.3.8: 3-phytase.
Johnson 2010, Protein: Q0GYS1, Q0GYS2 (Q0GYS1: LIALP1)
Johnson 2010, Names used: alkaline phytase; LlALP1; LlALP2
Giaveno 2010, Protein: gene phyA
Giaveno 2010, Names used: histidine acid phosphatase
Tian 2010, Protein: gene phyI1s [Aspergillus niger, Aspergillus niger 113]
Wang 2011, Protein: A4UU76 (gene phyC) [Bacillus licheniformis, Bacillus licheniformis ZJ-6]
Wang 2011, Names used: neutral phytase [Bacillus licheniformis]; PhyCm [Bacillus licheniformis]
Spier 2011, Protein: isolated from soil samples collected in Northeast Parana State in Brazil [Aspergillus niger, Aspergillus niger FS3]
Spier 2011, Names used: acid phytase [Aspergillus niger]
Ma 2011, Protein: gene phyA [Aspergillus aculeatus, Aspergillus aculeatus RCEF 4894]
Yao 2014, Protein: H9C9P0 (subsp. spizizenii)
Zhang 2013, Protein: phyA (Q6YNE9)
Zhang 2013, Names used: PhyA
Yao 2013, Names used: AppA
Yu 2013, Protein: F1DH12 [Niallia nealsonii, Niallia nealsonii ZJ0702]
Verma 2014, Names used: PAPhy_a1.1
Shim 2012, Protein: phy (O66037) [Bacillus sp. (in: Bacteria), Bacillus sp. (in: Bacteria) DS11]
Shim 2012, Names used: beta-propeller phytase [Bacillus sp. (in: Bacteria)]; BPP [Bacillus sp. (in: Bacteria)]
Chen 2013, Names used: PhyA
Nam 2014, Names used: beta-propeller phytase [Pseudomonas sp.]; BPP [Pseudomonas sp.]